Glycolysis in Legionella pneumophila

Class: Carbohydrate degradation

Sub-pathway: D-glyceraldehyde 3-phosphate and glycerone phosphate from D-glucose
Step 2 of 4: Glucose-6-phosphate isomerase, gene pgi, UniProt Q9RDY2, EC 5.3.1.9
  alpha-D-glucose 6-phosphate = beta-D-fructose 6-phosphate [RHEA:11816]
  Location: Cytoplasm
  Function: Catalyzes the reversible isomerization of glucose-6-phosphate to fructose-6-phosphate.
  Evidence for the pathway: by sequence model
